A KEGG ortholog group

Name of this ortholog: small Cajal body-specific RNA 11
KEGG ortholog K27156
Symbol: SCARNA11, ACA57

Genes in model organisms:
- Homo sapiens (human): 124900313, 124900334, 124900446, SCARNA11
- Mus musculus (house mouse): Gm23751
- Rattus norvegicus (rat): Scarna11
